Virtual Cell model, repository virtualcell/vcdb: 190105_SCAB100B

Cell 190105 C3 T1, Cell 5 of paper. Calbindin buffer with Diffusion constant = 100 and 1.2% of nuclear envelope available for diffusion. Typically model from 0.5 to 1.5 seconds, timestep 0.00025 sec, keeping every second point.

Compartments: Cytoplasm; Extracellular; Nucleus; ER; Plasmalemma; Nuclear membrane; ER_Membrane

Species
- ATP_Cytoplasm [Cytoplasm]: initial 364
- Mg_Cytoplasm [Cytoplasm]: initial 1000
- Ca_ATP_Cytoplasm [Cytoplasm]: initial 0.235
- Mg_ATP_Cytoplasm [Cytoplasm]: initial 3636
- Ca_Nucleus [Nucleus]: initial 0.129
- ATP_Nucleus [Nucleus]: initial 364
- Ca_ATP_Nucleus [Nucleus]: initial 0.235
- Mg_ATP_Nucleus [Nucleus]: initial 3636
- Mg_Nucleus [Nucleus]: initial 1000
- Ca_dye_Nucleus [Nucleus]: initial 2.81
- Dye_Nucleus [Nucleus]: initial 34.19
- Ca_Cytoplasm [Cytoplasm]: initial 0.129
- Ca_buffer_Cytoplasm [Cytoplasm]: initial 122.258
- Ca_Extracellular [Extracellular]: initial 1000
- Ca_dye_Cytoplasm [Cytoplasm]: initial 2.81
- Dye_Cytoplasm [Cytoplasm]: initial 34.19
- Buffer_Cytoplasm [Cytoplasm]: initial 149.742
- Buffer_Nucleus [Nucleus]: initial 149.742
- Ca_buffer_Nucleus [Nucleus]: initial 122.258

Reactions
1. Ca:buffer (N): Buffer_Nucleus [Nucleus] + Ca_Nucleus [Nucleus] <=> Ca_buffer_Nucleus [Nucleus]
   rate = (((Kf_Ca_buffer_N * Buffer_Nucleus) * Ca_Nucleus) - (Kr_Ca_buffer_N * Ca_buffer_Nucleus))
   with Kf_Ca_buffer_N = 23.7 s-1.uM-1, Kr_Ca_buffer_N = 3.7446 s-1
   in Nucleus
2. Mg:ATP1: ATP_Nucleus [Nucleus] + Mg_Nucleus [Nucleus] <=> Mg_ATP_Nucleus [Nucleus]
   rate = (((Kf * ATP_Nucleus) * Mg_Nucleus) - (Kr * Mg_ATP_Nucleus))
   with Kf = 1.5 s-1.uM-1, Kr = 150 s-1
   in Nucleus
3. Ca:buffer: Buffer_Cytoplasm [Cytoplasm] + Ca_Cytoplasm [Cytoplasm] <=> Ca_buffer_Cytoplasm [Cytoplasm]
   rate = (((Kf_Ca_buffer * Buffer_Cytoplasm) * Ca_Cytoplasm) - (Kr_Ca_buffer * Ca_buffer_Cytoplasm))
   with Kf_Ca_buffer = 23.7 s-1.uM-1, Kr_Ca_buffer = 3.7446 s-1
   in Cytoplasm
4. Ca:dye: Ca_Cytoplasm [Cytoplasm] + Dye_Cytoplasm [Cytoplasm] <=> Ca_dye_Cytoplasm [Cytoplasm]
   rate = (((Kf_Ca_dye * Ca_Cytoplasm) * Dye_Cytoplasm) - (Kr_Ca_dye * Ca_dye_Cytoplasm))
   with Kf_Ca_dye = 600 s-1.uM-1, Kr_Ca_dye = 940.2 s-1
   in Cytoplasm
5. Ca:ATP1: ATP_Nucleus [Nucleus] + Ca_Nucleus [Nucleus] <=> Ca_ATP_Nucleus [Nucleus]
   rate = (((Kf * ATP_Nucleus) * Ca_Nucleus) - (Kr * Ca_ATP_Nucleus))
   with Kf = 150 s-1.uM-1, Kr = 30000 s-1
   in Nucleus
6. Ca:ATP: Ca_Cytoplasm [Cytoplasm] + ATP_Cytoplasm [Cytoplasm] <=> Ca_ATP_Cytoplasm [Cytoplasm]
   rate = (((Kf * Ca_Cytoplasm) * ATP_Cytoplasm) - (Kr * Ca_ATP_Cytoplasm))
   with Kf = 150 s-1.uM-1, Kr = 30000 s-1
   in Cytoplasm
7. Mg:ATP: Mg_Cytoplasm [Cytoplasm] + ATP_Cytoplasm [Cytoplasm] <=> Mg_ATP_Cytoplasm [Cytoplasm]
   rate = (((Kf * Mg_Cytoplasm) * ATP_Cytoplasm) - (Kr * Mg_ATP_Cytoplasm))
   with Kf = 1.5 s-1.uM-1, Kr = 150 s-1
   in Cytoplasm
8. Ca:dye (N): Ca_Nucleus [Nucleus] + Dye_Nucleus [Nucleus] <=> Ca_dye_Nucleus [Nucleus]
   rate = (((Kf_Ca_dye_N * Ca_Nucleus) * Dye_Nucleus) - (Kr_Ca_dye_N * Ca_dye_Nucleus))
   with Kf_Ca_dye_N = 600 s-1.uM-1, Kr_Ca_dye_N = 940.2 s-1
   in Nucleus
9. Ca:buffer flux: Ca_buffer_Cytoplasm [Cytoplasm] <=> Ca_buffer_Nucleus [Nucleus]
   rate = (Pcabuffer * (Ca_buffer_Cytoplasm - Ca_buffer_Nucleus))
   with Pcabuffer = 80 um.s-1
   in Nuclear membrane
10. Mg:ATP flux: Mg_ATP_Cytoplasm [Cytoplasm] <=> Mg_ATP_Nucleus [Nucleus]
   rate = (PMg_ATP * (Mg_ATP_Cytoplasm - Mg_ATP_Nucleus))
   with PMg_ATP = 112 um.s-1
   in Nuclear membrane
11. Ca:Dye flux: Ca_dye_Cytoplasm [Cytoplasm] <=> Ca_dye_Nucleus [Nucleus]
   rate = (Pcadye * (Ca_dye_Cytoplasm - Ca_dye_Nucleus))
   with Pcadye = 28.8 um.s-1
   in Nuclear membrane
12. Ca_flux: Ca_Cytoplasm [Cytoplasm] <=> Ca_Nucleus [Nucleus]
   rate = (Pcalcium * (Ca_Cytoplasm - Ca_Nucleus))
   with Pcalcium = 186.4 um.s-1
   in Nuclear membrane
13. Buffer_flux: Buffer_Cytoplasm [Cytoplasm] <=> Buffer_Nucleus [Nucleus]
   rate = (Pbuffer * (Buffer_Cytoplasm - Buffer_Nucleus))
   with Pbuffer = 80 um.s-1
   in Nuclear membrane
14. Ca:ATP flux: Ca_ATP_Cytoplasm [Cytoplasm] <=> Ca_ATP_Nucleus [Nucleus]
   rate = (PCa_ATP * (Ca_ATP_Cytoplasm - Ca_ATP_Nucleus))
   with PCa_ATP = 112 um.s-1
   in Nuclear membrane
15. Leak current: Ca_Extracellular [Extracellular] <=> Ca_Cytoplasm [Cytoplasm]
   rate = (Vmax * (Ca_rest ^ n) / ((Ca_rest ^ n) + (K ^ n)))
   with Ca_rest = 0.128969 1, Vmax = 174 uM.um.s-1, K = 0.06 1, n = 2.7 1
   in Plasmalemma
16. Ca_channel: Ca_Extracellular [Extracellular] <=> Ca_Cytoplasm [Cytoplasm]
   rate = ((I / (carrierValence * _F_)) * unitFactor)
   with carrierValence = 2 1, unitFactor = (1.0E9 / 1.0) uM.um3.C.s-1.pA-1.mol-1, k_off_tail = 550 s-1, A = 0.2 pA.um-2, offset = 0.15 pA.um-2, A_tail = 0.931 pA.um-2, T_off = 50 s-1, offset_tail = 0 pA.um-2, T_on = 800 s-1
   in Plasmalemma
17. ATP flux: ATP_Cytoplasm [Cytoplasm] <=> ATP_Nucleus [Nucleus]
   rate = (PATP * (ATP_Cytoplasm - ATP_Nucleus))
   with PATP = 112 um.s-1
   in Nuclear membrane
18. Ca_pump: Ca_Extracellular [Extracellular] <=> Ca_Cytoplasm [Cytoplasm]
   rate = (Vmax * (Ca_Cytoplasm ^ n) / ((Ca_Cytoplasm ^ n) + (K ^ n)))
   with Vmax = -174 uM.um3.molecules-1.s-1, K = 0.06 1, n = 2.7 1
   in Plasmalemma
19. Dye_flux: Dye_Cytoplasm [Cytoplasm] <=> Dye_Nucleus [Nucleus]
   rate = (Pdye * (Dye_Cytoplasm - Dye_Nucleus))
   with Pdye = 28.8 um.s-1
   in Nuclear membrane